Complex: E6AP-HERC2-MAPK6-NEURL4 complex
Species: Homo sapiens
Database: CORUM
Description: E6AP (UBE3) exists as part of several different protein complexes, including the proteasome and an independent high-molecular-weight complex containing HERC2, NEURL4, and MAPK6.
Functions: regulation of centrosome cycle
Cell line: T-REx 293 cells
Purification: anti tag coimmunoprecipitation; molecular sieving
Reference: PMID 22645313

Subunits (4):
- MAPK6 (mitogen-activated protein kinase 6): Mitogen-activated protein kinase 6
- NEURL4 (neuralized E3 ubiquitin protein ligase 4): Neuralized-like protein 4
- HERC2 (HECT and RLD domain containing E3 ubiquitin protein ligase 2): E3 ubiquitin-protein ligase HERC2
- UBE3A (ubiquitin protein ligase E3A): Ubiquitin-protein ligase E3A
